A KEGG ortholog group

[Pathways]
- Hippo signaling pathway (map04390)
- Hippo signaling pathway - fly (map04391)
- Hippo signaling pathway - multiple species (map04392)
- Cadherin signaling (map04519)

[Diseases]
- Ocular coloboma (H01114)

This ortholog is transcriptional coactivator YAP1.
KEGG ortholog K16687
Symbol: YAP1, Yki

[Genes in model organisms]
- Homo sapiens (human): YAP1
- Mus musculus (house mouse): Yap1
- Drosophila melanogaster (fruit fly): yki
- Caenorhabditis elegans (nematode): yap-1
- Rattus norvegicus (rat): Yap1
- Danio rerio (zebrafish): yap1

[References]
- Komuro A et al. WW domain-containing protein YAP associates with ErbB-4 and acts as a co-transcriptional activator for the carboxyl-terminal fragment of ErbB-4 that translocates to the nucleus. J Biol Chem 278:33334-41 (2003) doi:10.1074/jbc.M305597200
